Causal activity model. Organism: Homo sapiens.

1. protein-membrane adaptor activity, enabled by CD53 [direct assay: PMID 35767951]
   input: PTPRC [PMID 35767951]
   occurs in: plasma membrane [PMID 28487417]
   part of: receptor clustering [PMID 35767951]
   directly positively regulates (+) step 2 (PTPRC protein tyrosine phosphatase activity) [direct assay: PMID 35767951]
2. protein tyrosine phosphatase activity, enabled by PTPRC [direct assay: PMID 2853967]
   input: LCK [PMID 2141684]
   occurs in: plasma membrane (part of T cell) [PMID 12354383]
   part of: T cell receptor signaling pathway [PMID 10358156]
   directly positively regulates (+) step 3 (LCK protein tyrosine kinase activity) [direct assay: PMID 2853967]
3. protein tyrosine kinase activity, enabled by LCK [direct assay: PMID 8478617]
   input: CD247 [PMID 2470098]
   occurs in: plasma membrane [PMID 12150984]
   part of: T cell receptor signaling pathway
   directly positively regulates (+) step 4 (CD247 transmembrane signaling receptor activity) [direct assay: PMID 8478617]
4. transmembrane signaling receptor activity, enabled by CD247 [curator inference: PMID 9485181]
   occurs in: plasma membrane [PMID 2532305]
   part of: T cell receptor signaling pathway [PMID 35271814]

Gene products: CD247, CD53, LCK, PTPRC

Model: Role of CD53 in T-cell receptor signaling pathway (Human)